A biochemical reaction

Equation
2 UDP-glucose + Delphinidin 3-O-(6''-O-malonyl)-beta-D-glucoside <=> 2 UDP + Ternatin C5

Compounds
- UDP (C00015, C9H14N2O12P2)
- UDP-glucose (C00029, C15H24N2O17P2)
- Delphinidin 3-O-(6''-O-malonyl)-beta-D-glucoside (C16301, C24H23O15)
- Ternatin C5 (C16303, C36H43O25)

Substrate-product pairs
- UDP / UDP-glucose (RC00005)
- Delphinidin 3-O-(6''-O-malonyl)-beta-D-glucoside / Ternatin C5 (RC01684)

The reaction described above: UDP-glucose:delphinidin 3-O-(6''-O-malonyl)-beta-D-glucoside 3',5'-O-glucosyltransferase
KEGG reaction R10063

Enzymes
- delphinidin 3',5'-O-glucosyltransferase (EC 2.4.1.249)

Cross-references
- RHEA: 32358
